Organism: Bacillus amyloliquefaciens FZB42
Source: RegPrecise 3
Regulator type: RNA regulatory element
Size: 1 genes in 1 operons
Method: comparative genomics reconstruction; positions are relative to the first gene's start codon

Regulated operons:
Operon rplS
  Element: CGATGTTCCGCTGTG... at -61 (score 39.3)
  rplS (RBAM_015870): LSU ribosomal protein L19p

Regulon: L19_leader regulon
Biological process: Ribosome biogenesis
Regulator family: RF00556
Regulog: L19_leader - Bacillales
